# Malic acid
Organism: Mus musculus

Receptors in cell-cell communication lists:
- Slc13a5 (Na(+)/citrate cotransporter): listed by MEBOCOST; metabolite transporter; PMID 31882442
- Slc1a3 (Excitatory amino acid transporter 1): listed by MEBOCOST; metabolite transporter